Acrylonitrile
Mus musculus, Comparative Toxicogenomics Database, MeSH D000181

Acrylonitrile results in increased expression of mRNA:
- Bax, Becn1, Casp3, Ddit3, Hspa5, Map1lc3a, Mapk8, Mtor (PMID 35429547)
- Bnip3, Map1lc3b, Tomm20 (PMID 39615733)

Acrylonitrile results in increased expression of protein:
- Bax, Cat, Gpx3, H2ax, Il6, Rela, Sod1, Sod2, Tnf (PMID 35429547)
- Tomm20 (PMID 39615733)

Acrylonitrile results in decreased expression of protein:
- Becn1, Bnip3, Hif1a, Map1lc3b (PMID 39615733)
- Bcl2 (PMID 35429547)

Acrylonitrile results in decreased expression of mRNA:
- Bcl2 (PMID 35429547)
- Becn1 (PMID 39615733)

Acrylonitrile results in increased cleavage of protein:
- Casp3 (PMID 35429547)

Acrylonitrile affects the expression of mRNA:
- Hif1a (PMID 39615733)

Acrylonitrile results in increased mutagenesis of gene:
- Hprt1 (PMID 32529832)

Acrylonitrile results in decreased lipidation of protein:
- Map1lc3b (PMID 39615733)

Interactions in context:
- BNIP3 protein inhibits the reaction [Acrylonitrile results in increased expression of BAX protein] (PMID 39615733)
- cobaltous chloride inhibits the reaction [Acrylonitrile results in increased expression of BAX protein] (PMID 39615733)
- 2-Methoxyestradiol promotes the reaction [Acrylonitrile results in decreased expression of BCL2 protein] (PMID 39615733)
- BNIP3 protein inhibits the reaction [Acrylonitrile results in decreased expression of BCL2 protein] (PMID 39615733)
- cobaltous chloride inhibits the reaction [Acrylonitrile results in decreased expression of BCL2 protein] (PMID 39615733)
- 2-Methoxyestradiol promotes the reaction [Acrylonitrile results in decreased expression of BECN1 protein] (PMID 39615733)
- BNIP3 protein inhibits the reaction [Acrylonitrile results in decreased expression of BECN1 protein] (PMID 39615733)
- cobaltous chloride inhibits the reaction [Acrylonitrile results in decreased expression of BECN1 protein] (PMID 39615733)
- Deferoxamine inhibits the reaction [Acrylonitrile results in decreased expression of BECN1 protein] (PMID 39615733)
- 2-Methoxyestradiol promotes the reaction [Acrylonitrile results in decreased expression of BNIP3 protein] (PMID 39615733)
- BNIP3 protein inhibits the reaction [Acrylonitrile results in decreased lipidation of MAP1LC3B protein] (PMID 39615733)
- cobaltous chloride inhibits the reaction [Acrylonitrile results in decreased expression of BNIP3 protein] (PMID 39615733)
- CYP2E1 gene mutant form inhibits the reaction [Acrylonitrile results in increased mutagenesis of HPRT1 gene] (PMID 32529832)
- CYP2E1 protein results in increased metabolism of Acrylonitrile (PMID 32529832)
- [CYP2E1 protein results in increased metabolism of Acrylonitrile] which results in increased chemical synthesis of 2-cyanoethylene oxide (PMID 32529832)
- 2-Methoxyestradiol promotes the reaction [Acrylonitrile results in decreased expression of HIF1A protein] (PMID 39615733)
- cobaltous chloride inhibits the reaction [Acrylonitrile results in decreased expression of HIF1A protein] (PMID 39615733)
- cobaltous chloride inhibits the reaction [Acrylonitrile results in decreased expression of MAP1LC3B protein] (PMID 39615733)
- cobaltous chloride inhibits the reaction [Acrylonitrile results in decreased lipidation of MAP1LC3B protein] (PMID 39615733)

Effects on cell and tissue processes:
- Acrylonitrile affects adult walking behavior, in Extremities (PMID 39615733)
- cobaltous chloride inhibits the reaction [Acrylonitrile affects adult walking behavior], in Extremities (PMID 39615733)
- Acrylonitrile results in increased apoptotic process, in Neurons, Cell Line, Transformed (PMID 39615733)
- BNIP3 protein inhibits the reaction [Acrylonitrile results in increased apoptotic process], in Neurons, Cell Line, Transformed (PMID 39615733)
- cobaltous chloride inhibits the reaction [Acrylonitrile results in increased apoptotic process], in Neurons, Cell Line, Transformed (PMID 39615733)
- Acrylonitrile affects ATP metabolic process, in Neurons, Cell Line, Transformed, Mitochondria (PMID 39615733)
- [Acrylonitrile affects ATP metabolic process] which results in decreased abundance of Adenosine Triphosphate, in Neurons, Cell Line, Transformed, Mitochondria (PMID 39615733)
- BNIP3 protein inhibits the reaction [[Acrylonitrile affects ATP metabolic process] which results in decreased abundance of Adenosine Triphosphate], in Neurons, Cell Line, Transformed, Mitochondria (PMID 39615733)
- cobaltous chloride inhibits the reaction [[Acrylonitrile affects ATP metabolic process] which results in decreased abundance of Adenosine Triphosphate], in Neurons, Cell Line, Transformed, Mitochondria (PMID 39615733)
- Acrylonitrile results in increased autophagosome organization, in Neurons, Cell Line, Transformed (PMID 39615733)
- BNIP3 protein inhibits the reaction [Acrylonitrile results in increased autophagosome organization], in Neurons, Cell Line, Transformed (PMID 39615733)
- 2-Methoxyestradiol promotes the reaction [Acrylonitrile results in decreased cellular metabolic process], in Neurons, Cell Line, Transformed (PMID 39615733)
- Acrylonitrile results in decreased cellular metabolic process, in Neurons, Cell Line, Transformed (PMID 39615733)
- BNIP3 protein inhibits the reaction [Acrylonitrile results in decreased cellular metabolic process], in Neurons, Cell Line, Transformed (PMID 39615733)
- cobaltous chloride inhibits the reaction [Acrylonitrile results in decreased cellular metabolic process], in Neurons, Cell Line, Transformed (PMID 39615733)
- Deferoxamine inhibits the reaction [Acrylonitrile results in decreased cellular metabolic process], in Neurons, Cell Line, Transformed (PMID 39615733)
- [Acrylonitrile affects ovarian follicle development] which results in decreased germinal vesicle, in Ovarian Follicle (PMID 35429547)
- Acrylonitrile affects glutathione metabolic process, in Plasma (PMID 39615733)
- [Acrylonitrile affects glutathione metabolic process] which results in increased abundance of Glutathione, in Plasma (PMID 39615733)
- cobaltous chloride promotes the reaction [[Acrylonitrile affects glutathione metabolic process] which results in increased abundance of Glutathione], in Plasma (PMID 39615733)
- Acrylonitrile results in increased granulosa cell apoptotic process, in Ovarian Follicle, Granulosa Cells (PMID 35429547)
- Acrylonitrile results in increased inflammatory response, in Ovarian Follicle (PMID 35429547)
- Acrylonitrile affects learning (PMID 39615733)
- cobaltous chloride inhibits the reaction [Acrylonitrile affects learning] (PMID 39615733)
- Acrylonitrile affects lysosome localization, in Oocytes (PMID 35429547)
- [Acrylonitrile affects ovarian follicle development] which results in decreased meiotic metaphase II, in Oviducts, Oocytes (PMID 35429547)
- Acrylonitrile results in decreased meiotic metaphase II, in Oviducts, Oocytes (PMID 35429547)
- Acrylonitrile affects memory (PMID 39615733)
- cobaltous chloride inhibits the reaction [Acrylonitrile affects memory] (PMID 39615733)
- Acrylonitrile affects mitochondrial depolarization, in Oocytes, Mitochondria (PMID 35429547)
- [Acrylonitrile affects regulation of mitochondrial membrane potential] which results in increased mitochondrial depolarization, in Neurons, Cell Line, Transformed, Mitochondria (PMID 39615733)
- Acrylonitrile results in increased mitochondrial depolarization, in Neurons, Cell Line, Transformed, Mitochondria (PMID 39615733)
- BNIP3 protein affects the reaction [[Acrylonitrile affects regulation of mitochondrial membrane potential] which results in increased mitochondrial depolarization], in Neurons, Cell Line, Transformed, Mitochondria (PMID 39615733)
- BNIP3 protein affects the reaction [Acrylonitrile results in increased mitochondrial depolarization], in Neurons, Cell Line, Transformed, Mitochondria (PMID 39615733)
- cobaltous chloride inhibits the reaction [[Acrylonitrile affects regulation of mitochondrial membrane potential] which results in increased mitochondrial depolarization], in Neurons, Cell Line, Transformed, Mitochondria (PMID 39615733)
- cobaltous chloride inhibits the reaction [Acrylonitrile results in increased mitochondrial depolarization], in Neurons, Cell Line, Transformed, Mitochondria (PMID 39615733)
- Acrylonitrile affects mitochondrion organization, in Oocytes, Mitochondria (PMID 35429547)
- Acrylonitrile results in increased mitochondrion organization, in Neurons, Cell Line, Transformed, Mitochondria (PMID 39615733)
- Acrylonitrile results in increased neuron death, in CA3 Region, Hippocampal (PMID 39615733)
- Acrylonitrile results in increased neuron death, in Dentate Gyrus (PMID 39615733)
- Acrylonitrile results in increased ovarian follicle atresia, in Ovarian Follicle (PMID 35429547)
- Acrylonitrile affects ovarian follicle development, in Ovarian Follicle (PMID 35429547)
- Acrylonitrile affects reactive oxygen species metabolic process, in Oocytes (PMID 35429547)
- [Acrylonitrile affects reactive oxygen species metabolic process] which results in increased abundance of Reactive Oxygen Species, in Oocytes (PMID 35429547)
- Acrylonitrile results in increased reactive oxygen species metabolic process, in Neurons, Cell Line, Transformed (PMID 39615733)
- [Acrylonitrile results in increased reactive oxygen species metabolic process] which results in increased abundance of Reactive Oxygen Species, in Neurons, Cell Line, Transformed (PMID 39615733)
- BNIP3 protein inhibits the reaction [[Acrylonitrile results in increased reactive oxygen species metabolic process] which results in increased abundance of Reactive Oxygen Species], in Neurons, Cell Line, Transformed (PMID 39615733)
- cobaltous chloride inhibits the reaction [[Acrylonitrile results in increased reactive oxygen species metabolic process] which results in increased abundance of Reactive Oxygen Species], in Neurons, Cell Line, Transformed (PMID 39615733)
- Acrylonitrile affects regulation of mitochondrial membrane potential, in Neurons, Cell Line, Transformed, Mitochondria (PMID 39615733)
- BNIP3 protein affects the reaction [Acrylonitrile affects regulation of mitochondrial membrane potential], in Neurons, Cell Line, Transformed, Mitochondria (PMID 39615733)
- cobaltous chloride inhibits the reaction [Acrylonitrile affects regulation of mitochondrial membrane potential], in Neurons, Cell Line, Transformed, Mitochondria (PMID 39615733)
- Acrylonitrile affects synapse organization, in Neurons, Cell Line, Transformed (PMID 39615733)
